TDH (Homo sapiens): relations recorded in Comparative Toxicogenomics Database
This database curates links between chemicals and genes. Its gene-to-gene pairs are inferred by rule, often only because both genes are linked to the same chemical, so the cited papers may not show a direct effect.

TDH has its expression controlled by NOG [PMID 27188386].
TDH is affected by 17beta-estradiol [PMID 31614463]; 2,2',4,4'-Tetrabromodiphenyl ether [PMID 19095052]; CGP 52608 [PMID 28238834]; S-(1,2-dichlorovinyl)-L-cysteine [PMID 35811015]; aflatoxin B1 [PMID 21641981, 27153756]; all-trans-retinoic acid [PMID 23724009]; benzo[a]pyrene [PMID 21871943, 22316170, 27901495]; dorsomorphin [PMID 27188386]; lipopolysaccharide [PMID 35811015]; valproic acid [PMID 23179753, 24383497, 26272509, 27188386].
TDH is in a complex with RORA.